pyrrole-2-carboxylate decarboxylase
EC 4.1.1.93
Class: Lyases > Carbon-carbon lyases > Carboxy-lyases
Systematic name: pyrrole-2-carboxylate carboxy-lyase

## Reaction
- (1) pyrrole-2-carboxylate = pyrrole + CO2
- (2) pyrrole-2-carboxylate + H2O = pyrrole + HCO3-

## Reactions in KEGG
- Pyrrole-2-carboxylate <=> Pyrrole + CO2 (R09794)
- Pyrrole-2-carboxylate + H2O <=> Pyrrole + HCO3- (R09795)

## Substrates
- pyrrole-2-carboxylate; H2O

## Products
- pyrrole; CO2; HCO3-

## Comment
- The enzyme catalyses both the carboxylation and decarboxylation reactions. However, while bicarbonate is the preferred substrate for the carboxylation reaction, decarboxylation produces carbon dioxide. The enzyme is activated by carboxylic acids.

## Orthologs
- pyrrole-2-carboxylate decarboxylase (hudA, K28958)

## History
- EC 4.1.1.93 created 2011

## References
- Wieser M et al. Carbon dioxide fixation by reversible pyrrole-2-carboxylate decarboxylase from Bacillus megaterium PYR2910. Eur J Biochem 257:495-9 (1998) PMID:9826198
- Omura H et al. Pyrrole-2-carboxylate decarboxylase from Bacillus megaterium PYR2910, an organic-acid-requiring enzyme. Eur J Biochem 253:480-4 (1998) PMID:9654100
- Wieser M et al. Microbial synthesis of pyrrole-2-carboxylate by Bacillus megaterium PYR2910. Tetrahedron Lett 39:4309-4310 (1998)
